Organism: Alcanivorax borkumensis (strain ATCC 700651 / DSM 11573 / NCIMB 13689 / SK2)

Sub-pathway: L-tryptophan from chorismate
Step 2 of 5: Anthranilate phosphoribosyltransferase, gene trpD (ABO_2025), UniProt Q0VMX5, EC 2.4.2.18
  N-(5-phospho-beta-D-ribosyl)anthranilate + diphosphate = 5-phospho-alpha-D-ribose 1-diphosphate + anthranilate [RHEA:11768]
  Cofactors: Mg(2+)
  Evidence for the pathway: by sequence model
Step 3 of 5: N-(5'-phosphoribosyl)anthranilate isomerase, gene trpF (ABO_1462), UniProt Q0VPI8, EC 5.3.1.24
  N-(5-phospho-beta-D-ribosyl)anthranilate = 1-(2-carboxyphenylamino)-1-deoxy-D-ribulose 5-phosphate [RHEA:21540]
  Evidence for the pathway: by sequence model
Step 5 of 5: Tryptophan synthase alpha chain, gene trpA (ABO_1460), UniProt Q0VPJ0, EC 4.2.1.20
  (1S,2R)-1-C-(indol-3-yl)glycerol 3-phosphate + L-serine = D-glyceraldehyde 3-phosphate + L-tryptophan + H2O [RHEA:10532]
  Evidence for the pathway: by sequence model

Pathway: L-tryptophan biosynthesis (amino-acid biosynthesis) in Alcanivorax borkumensis (strain ATCC 700651 / DSM 11573 / NCIMB 13689 / SK2).
